MNXR120071: long-chain-fatty-acid--CoA ligase

Reaction: diphosphate (MNXM11) + omega-carboxy-(9Z)-octadec-9-enoyl-CoA (MNXM148386) + 2 H(+) (MNXM1) + AMP (MNXM728294) = Octadec-9-ene-1,18-dioic-acid (MNXM12511) + ATP (MNXM3) + CoA (MNXM727276)
Mass and charge balanced.
EC numbers: 6.2.1.3 (long-chain-fatty-acid--CoA ligase)

The same reaction in each source database:
- MetaCyc RXN-16418: alpha,omega-9Z-octadecenedioate + coenzyme A + ATP => omega-carboxy-(9Z)-octadec-9-enoyl-CoA + diphosphate + AMP
- ModelSEED rxn45490: ATP + CoA + Octadec-9-ene-1,18-dioic-acid = PPi + AMP + H+ + 18-carboxyl oleoyl-CoA
